Pathway figure: Functional neuroanatomy and molecular mechanisms of regulating immune responses
Paper: Molecular and Functional Neuroscience in Immunity. Valentin A. Pavlov, et al. Annu Rev Immunol. 2018 Apr 26;36:783-812. PMC6057146, F3
Possible Homo sapiens genes, matched automatically to the figure's text: SYNM, ADRB2, NR1H4, BFAR, CHAT, SH2D3C, FGFR3, ADCY6, PRKAR1A, PRKAR1B, PRKAR2A, PRKAR2B, PRKACA, PRKACB, PRKACG, STAT3, NFKB1, NECTIN1, NR1I2, ATP6AP2, CAMP

Caption: Functional neuroanatomy and molecular mechanisms of regulating immune responses. (a) Sympathetic preganglionic fibers originating in the spinal cord terminate into paravertebral (not shown) and perivertebral ganglia releasing acetylcholine (ACh; not shown). Postganglionic catecholaminergic fibers innervate visceral organs and release norepinephrine (NE). Efferent sympathetic output to the adrenal medulla induces the secretion of epinephrine (EP) from chromaffin cells. The dorsal motor nucleus of the vagus (DMN) and nucleus ambiguus (not shown) in the brainstem medulla oblongata are major sources of efferent vagus nerve fibers. Cholinergic preganglionic vagus efferent fibers innervate visceral organs, where they interact with postganglionic fibers that release acetylcholine as a principal neurotransmitter. Preganglionic efferent vagus fibers also terminate in the celiac ganglia and the superior mesenteric ganglion, where the splenic nerve originates. The splenic nerve releases norepinephrine, which in turn activates the release of acetylcholine from the choline acetyl transferase (ChAT)-positive CD4+ T cells. (b) Acetylcholine and NE regulate cytokine release by immune cells activated in response to tissue injury or pathogen invasion. Acetylcholine binds to the α7 nicotinic acetylcholine receptor (α7nAChR) expressed on macrophages and other immune cells. This interaction activates intracellular signaling, involving suppression of NF-κB activity and activation of the JAK2/STAT3 pathway, which results in suppression of proinflammatory cytokine production. In addition, acetylcholine binds to the α7nAChR expressed on mitochondria and suppresses mitochondrial DNA release, which in turn inhibits inflammasome activation. Norepinephrine and epinephrine bind to the β2-adrenergic receptors on macrophages and other immune cells and induce intracellular signaling, involving cyclic AMP and protein kinase A (PKA), which results in suppression of NF-κB activity and proinflammatory cytokine release. Some components of this figure are adapted from . Other abbreviations: cAMP, cyclic adenosine monophosphate; DMN, dorsal motor nucleus of the vagus; mt, mitochondrial; PRR, pattern recognition receptor.
